Candidate Homo sapiens genes, from OCR of the figure and alias matching: CD44, BMI1, OLIG2, NANOG, SOX2, PTN, SPARC, SPARCL1, NES, RHO, MTOR

Caption: Graphical summary illustrating the functional evidences of GSCs existence in pHGG (A), their generation and maintenance in pHGG (B), the role of the SVZ (C), and the signaling pathways involved in GSC-features (D). While there is no clear consensus, glioma stem cells (GSC) are classically defined based on multiple functional criteria, including the expression of different levels and patterns of surface and intracellular markers, the formation of spherical colonies in suspension cultures, a higher resistance to radiation and/or chemotherapy compared to the non-GSCs tumoral cells and the potential to recapitulate the initial tumor heterogeneity (A). scRNA-seq analysis of primary Diffuse Midline Glioma (DMG) H3 K27-altered showed that tumor cells are mostly constituted of cells that resemble oligodendrocyte precursor cells, which display an enhanced proliferative and tumor-propagating capacity compared to the minority of more differentiated cells (astrocyte-like and oligodendrocyte-like) (B). The subventricular zone (SVZ) is a key actor in pediatric high-grade gliomas (pHGG), as suggested by the recent in vivo demonstration that DMG cells injected in the pons migrate towards the SVZ in response to chemoattractant signals secreted by SVZ-hosted neural precursor cell. This chemoattractant effect depends on the pleiotrophin (PTN) and its three binding partners and is mediated by the PTN receptor protein tyrosine phosphate receptor type Z and the activation of the Rho/Rho kinase pathway (C). Several signaling pathways are shared between neural stem cells and pediatric GSC and are involved in gliogenesis, resistance to radiotherapy, and stem-like phenotype of pHGG (D). Abbreviations: AC: astrocyte; ALDH: aldehyde dehydrogenase; Bmi-1: B cell-specific moloney murine leukemia virus integration site 1; DMG: diffuse midline glioma; Hh: hedgehog; HSP90B: heat shock protein 90B; L1CAM: L1 cell adhesion molecule; MAPK: mitogen-activated protein kinase; MSI1: mushashi-1; mTOR: mammalian target of rapamycin; Nes: nestin; NPC: neural precursor cell; OC: oligodendrocyte; Olig2: oligodendrocyte transcription factor 2; OPC: oligodendrocyte progenitor cell; pGSC: pediatric glioma stem cell; PI3K: phosphatidylinositol 3′–kinase; PTN: pleiotrophin; ROCK: Rho-associated protein kinase; Sox2: SRY-Box transcription factor 2; SPARC: secreted protein acidic and rich in cysteine; SPARCL1: SPARC-like protein 1; SVZ: subventricular zone. The schematic art pieces used in this figure were provided by Servier Medical art (https://smart.servier.com), 25 April 2022. Servier Medical Art by Servier is licensed under a Creative Commons Attribution 3.0 Unported License. B is adapted from Filbin et al. [].
Paper: Glioma Stem Cells in Pediatric High-Grade Gliomas: From Current Knowledge to Future Perspectives. Marc-Antoine Da-Veiga, et al. Cancers (Basel). 2022 May;14(9):2296. PMC9099564, F2
Pathway figure: Glioma Stem Cells in Pediatric High-Grade Gliomas: From Current Knowledge to Future Perspectives
